Pathway figure: Cross talk of the Nodal/Cripto-1 signaling pathway with Wnt, hypoxia, Notch, Oct-4, and Nanog signaling pathways
Paper: Role of Cripto-1 in Stem Cell Maintenance and Malignant Progression. Caterina Bianco, et al. Am J Pathol. 2010 Aug;177(2):532-540. PMC2913337, Figure 2
Automatic matches of the figure's words to Homo sapiens gene names (unchecked): NODAL, GDF3, GDF1, WNT11, FZD7, NOTCH1, SMAD2, SMAD3, CTNNB1, NANOG

Caption: Cross talk of the Nodal/Cripto-1 signaling pathway with Wnt, hypoxia, Notch, Oct-4, and Nanog signaling pathways. Activated Smad-2/Smad-3/Smad-4 complex can bind to specific TGF-β binding elements within the Cripto-1 promoter and regulate Cripto-1 gene expression. Wnt signaling pathway: Cripto-1 is a downstream target gene of the Wnt/β-catenin canonical pathway. Non-canonical Wnt11 can also bind to Cripto-1 and, in a complex with Frizzled 7 (Fzd7) and Glypican-4, induces β-catenin activation. Hypoxia: Hypoxia through HIF-1α directly regulates Cripto-1 expression in ES cells through binding to specific HREs within the Cripto-1 promoter. ES cells specific transcription factors: Oct-4 and Nanog directly regulate Cripto-1 expression in ES cells by binding to the Cripto-1 promoter. Notch signaling pathway: Cripto-1 directly interacts with Notch in ER/Golgi membranes and enhances cleavage of the Notch extracellular domain, potentiating the Notch ligand-activated signal. Nodal–independent Cripto-1 signaling pathway: Cripto-1, independently of Nodal, binds to Glypican-1 and induces activation of c-Src/MAPK/AKT, leading to cell motility and EMT. TBE: TCF/LEF binding elements; HRE: hypoxia binding elements; SBE: Smad binding elements; CBP: CREB binding protein; TCF/LEF: T-cell factor/lymphoid enhancer factor. EMT indicates epithelial to mesenchymal transition; Notch ICD, Notch intracellular domain; ER, endoplasmic reticulum; GDF, Growth and Differentiation Factor; LRP, low-density lipoprotein receptor-related protein; and MAPK, mitogen activated protein kinase.
